Benzylsuccinate (cpd06708) in ModelSEED biochemistry

formula C11H10O4, charge -2, mass 206.0; SMILES O=C([O-])C[C@@H](Cc1ccccc1)C(=O)[O-]; InChIKey GTOFKXZQQDSVFH-SECBINFHSA-L

Synonyms: (2R)-2-benzylbutanedioate; (R)-2-benzylsuccinate; (R)-2-benzylsuccinic acid; (R)-2-Benzylsuccinate

KEGG C09816; MetaCyc BENZYLSUCCINATE; ChEBI 58692; BiGG bzsucc

Formed in:
- Fumarate + Toluol <=> Benzylsuccinate (rxn03877, EC 4.1.99.11)
Consumed in:
- Succinyl-CoA + Benzylsuccinate <=> Succinate + Benzylsuccinyl-CoA (rxn03868, EC 2.8.3.15)